Peptidyl-diphthamide biosynthesis in Neurospora crassa (strain ATCC 24698 / 74-OR23-1A / CBS 708.71 / DSM 1257 / FGSC 987)

Class: Protein modification

Member: NADH-cytochrome b5 reductase 1, gene cbr1, UniProt Q7RXL1, EC 1.6.2.2
  2 Fe(III)-[cytochrome b5] + NADH = 2 Fe(II)-[cytochrome b5] + NAD(+) + H(+) [RHEA:46680]
  2 Fe(3+)-[Dph3] + NADH => 2 Fe(2+)-[Dph3] + NAD(+) + H(+) [RHEA:71231]
  Cofactors: FAD
  Location: Mitochondrion outer membrane; Single-pass membrane protein
  Function: NADH-dependent reductase for dph3 and cytochrome b5. Required for the first step of diphthamide biosynthesis, a post-translational modification of histidine which occurs in elongation factor 2. Dph1 and dph2 transfer a 3-amino-3-carboxypropyl (ACP) group from S-adenosyl-L-methionine (SAM) to a histidine residue, the reaction is assisted by a reduction system comprising dph3 and a NADH-dependent reductase, predominantly cbr1. By reducing dph3, also involved in the formation of the tRNA wobble base modification mcm5s 2U (5-methoxycarbonylmethyl-2-thiouridine), mediated by the elongator complex. The cytochrome b5/NADH cytochrome b5 reductase electron transfer system supports the catalytic activity of several sterol biosynthetic enzymes.
  Evidence for the pathway: by similarity
Member: 2-(3-amino-3-carboxypropyl)histidine synthase subunit 1, gene dph-1, UniProt Q7SC98, EC 2.5.1.108
  L-histidyl-[translation elongation factor 2] + S-adenosyl-L-methionine = 2-[(3S)-amino-3-carboxypropyl]-L-histidyl-[translation elongation factor 2] + S-methyl-5'-thioadenosine + H(+) [RHEA:36783]
  Cofactors: [4Fe-4S] cluster
  Location: Cytoplasm
Member: 2-(3-amino-3-carboxypropyl)histidine synthase subunit 2, gene dph-2, UniProt Q7S5C0
  Cofactors: [4Fe-4S] cluster
  Location: Cytoplasm
  Function: Required for the first step of diphthamide biosynthesis, a post-translational modification of histidine which occurs in elongation factor 2. Dph-1 and dph-2 transfer a 3-amino-3-carboxypropyl (ACP) group from S-adenosyl-L-methionine (SAM) to a histidine residue, the reaction is assisted by a reduction system comprising dph-3 and a NADH-dependent reductase, predominantly cbr-1 (By similarity). Facilitates the reduction of the catalytic iron-sulfur cluster found in the dph-1 subunit (By similarity).
  Evidence for the pathway: by similarity
Member: Diphthamide biosynthesis protein 3, gene dph-3, UniProt Q7SC15
  [3Fe-4S](1+)-[protein] + Fe(2+)-[Dph3] = [3Fe-4S](0)-[protein] + Fe(3+)-[Dph3] [RHEA:71235]
  2 [3Fe-4S](0)-[protein] + 2 Fe(2+)-[Dph3] + NADH = 2 [4Fe-4S](1+)-[protein] + 2 [Dph3] + NAD(+) + H(+) [RHEA:71239]
  Cofactors: Fe(2+)
  Location: Cytoplasm. Nucleus
  Evidence for the pathway: by similarity
Member: Diphthamide biosynthesis protein 4, gene dph-4, UniProt Q7SEK8
  Location: Cytoplasm. Nucleus
  Function: Required for the first step of diphthamide biosynthesis, the transfer of 3-amino-3-carboxypropyl from S-adenosyl-L-methionine to a histidine residue. Diphthamide is a post-translational modification of histidine which occurs in elongation factor 2 (By similarity).
Member: Diphthine methyl ester synthase, gene dph-5, UniProt Q7S949, EC 2.1.1.314
  2-[(3S)-amino-3-carboxypropyl]-L-histidyl-[translation elongation factor 2] + 4 S-adenosyl-L-methionine = diphthine methyl ester-[translation elongation factor 2] + 4 S-adenosyl-L-homocysteine + 3 H(+) [RHEA:42652]
  Location: Cytoplasm
  Function: S-adenosyl-L-methionine-dependent methyltransferase that catalyzes four methylations of the modified target histidine residue in translation elongation factor 2 (EF-2), to form an intermediate called diphthine methyl ester. The four successive methylation reactions represent the second step of diphthamide biosynthesis.
